Organism: Chlorobium phaeobacteroides (strain BS1)

Member: NADPH-dependent 7-cyano-7-deazaguanine reductase, gene queF (Cphamn1_0579), UniProt B3EMR0, EC 1.7.1.13
  7-aminomethyl-7-carbaguanine + 2 NADP(+) = 7-cyano-7-carbaguanine + 2 NADPH + 3 H(+) [RHEA:13409]
  Location: Cytoplasm
  Function: Catalyzes the NADPH-dependent reduction of 7-cyano-7-deazaguanine (preQ0) to 7-aminomethyl-7-deazaguanine (preQ1).
  Evidence for the pathway: by sequence model

Pathway: tRNA-queuosine biosynthesis (trna modification) in Chlorobium phaeobacteroides (strain BS1).
